# LGR4-RSPO supercomplex

Organism: Homo sapiens
Source: CORUM
Cell line: HEK293T cells
Purification: anti tag coimmunoprecipitation; fluorescence microscopy
Reference: PMID 24639526

RSPO-LGR4-IQGAP1 potentiates beta-catenin-dependent signaling by promoting MEK1/2-medidated phosphorylation of LRP5/6 as well as beta-catenin-independent signaling through regulation of actin dynamics. RSPO-LGR4 not only induces the clearance of RNF43/ZNRF3 to increase Wnt receptor levels but also recruits IQGAP1 into the Wnt signaling complex, leading to potent and robust potentiation of both the canonical and noncanonical pathways of Wnt signaling (PMID: 24639526).

Subunits (10):
- MAP2K2 (mitogen-activated protein kinase kinase 2): Dual specificity mitogen-activated protein kinase kinase 2
- LGR4 (leucine rich repeat containing G protein-coupled receptor 4): Leucine-rich repeat-containing G-protein coupled receptor 4
- WASL (WASP like actin nucleation promoting factor): Actin nucleation-promoting factor WASL
- RSPO3 (R-spondin 3): R-spondin-3
- DIAPH1 (diaphanous related formin 1): Protein diaphanous homolog 1
- IQGAP1 (IQ motif containing GTPase activating protein 1): Ras GTPase-activating-like protein IQGAP1
- MAP2K1 (mitogen-activated protein kinase kinase 1): Dual specificity mitogen-activated protein kinase kinase 1
- PTK2 (protein tyrosine kinase 2): Focal adhesion kinase 1
- PXN (paxillin): Paxillin
- DVL2 (dishevelled segment polarity protein 2): Segment polarity protein dishevelled homolog DVL-2

Functions: G protein-coupled receptor signaling pathway; Wnt signaling pathway; focal adhesion assembly
Drugs: Lorlatinib, a tyrosine kinase inhibitor and ROS1 inhibitor, impacts focal adhesion signaling (PMID: 37848034).
